AGA: pathway-derived functional interactions
Reactome functional interaction network. Organism: Homo sapiens.

AGA is acted on by [expression control] TFAP2A.